AMP biosynthesis via salvage pathway in Syntrophobacter fumaroxidans (strain DSM 10017 / MPOB)

Class: Purine metabolism

Sub-pathway: AMP from ADP
Step 1 of 1: Adenylate kinase, gene adk (Sfum_1576), UniProt A0LIL1, EC 2.7.4.3
  AMP + ATP = 2 ADP [RHEA:12973]
  Location: Cytoplasm
  Evidence for the pathway: by sequence model
